A KEGG ortholog group

Reactions catalysed
  ATP + L-allo-Isoleucine + Peptidyl-carrier protein <=> AMP + Diphosphate + L-allo-Isoleucyl-[peptidyl-carrier protein] (R11084)

Functional classification
  KEGG Orthology (KO) > Brite Hierarchies > Protein families: metabolism > Polyketide biosynthesis proteins
  Enzymes > 6. Ligases > 6.2  Forming carbon-sulfur bonds > 6.2.1  Acid-thiol ligases > 6.2.1.46  L-allo-isoleucine---holo-[CmaA peptidyl-carrier protein] ligase
  Polyketide biosynthesis proteins > Polyketide synthase (PKS) > PKS-NRPS hybrid > Bacterial type (modular) > Coronatine hybrid PKS-NRPS

The ortholog described above: coronamic acid synthetase CmaA, adenylation and thiolation didomain protein
KEGG ortholog K15646
Symbol: cmaA
EC: 6.2.1.46

Cross-references
  RN: R11084

References
  Vaillancourt FH et al. Cryptic chlorination by a non-haem iron enzyme during cyclopropyl amino acid biosynthesis. Nature 436:1191-4 (2005) doi:10.1038/nature03797
  Couch R et al. Characterization of CmaA, an adenylation-thiolation didomain enzyme involved in the biosynthesis of coronatine. J Bacteriol 186:35-42 (2004) doi:10.1128/JB.186.1.35-42.2004
